hypothetical protein (PA5482)

Organism: Pseudomonas aeruginosa PAO1
Location: Cytoplasmic Membrane

Gene Ontology:
Component: plasma membrane